Pathway figure: Simplified diagram of choline-related one-carbon metabolism
Paper: Plasma choline metabolites associate with metabolic stress among young overweight men in a genotype-specific manner. J Yan, et al. Nutr Diabetes. 2012 Oct;2(10):e49. PMC3488811, F1
Text mining of the figure suggests these Homo sapiens genes: MTHFD1, PEMT, PC

Caption: Simplified diagram of choline-related one-carbon metabolism. Choline is the precursor of betaine, which serves as a source of methyl groups for homocysteine (Hcy) remethylation to methionine (Met). Alternatively, homocysteine can be remethylated with methyl groups from methyl-tetrahydrofolate (methyl-THF), which is derived from methylenetetrahydrofolate (methylene-THF). MTHFD1 (methylenetetrahydrofolate dehydrogenase 1), a trifunctional enzyme catalyzes the production of methylene-THF from THF. Methionine is used in the synthesis of S-adenosylmethionine, a methyl donor for more than 50 methyltransferases, including phosphatidylethanolamine N-methyltransferase (PEMT). PEMT catalyzes the synthesis of phosphatidylcholine (PC) from phosphatidylethanolamine (PE) and produces S-adenosylhomocysteine (SAH). In addition, PC can be synthesized from choline via the cytidine diphosphate–choline pathway.
